Organism: Homo sapiens

Steps, following the curated links (steps without a link are placed after those that make their inputs):

1. RAC1,RAC2,RHOG activate PI3K
PIP3 produced by PI3K activity is essential for receptor-driven stimulation of Rac activation, but PI3K also lies downstream of Rac, as Rac1 can form a complex with PI3K alpha leading to its activation.
Equation: PI3K alpha [cytosol] + RAC1:GTP,RAC2:GTP,RHOG:GTP [plasma membrane] => RAC1:GTP,RAC2:GTP,RHOG:GTP:PI3K alpha [plasma membrane]
Where:
  PI3K alpha = complex of PIK3CA, PI3K-regulatory subunits
  PI3K-regulatory subunits = any of PIK3R1, PIK3R2, PIK3R3
  RAC1:GTP,RAC2:GTP,RHOG:GTP = any of RAC1:GTP, RAC2:GTP, RHOG:GTP
  RAC1:GTP = complex of GTP, RAC1
  RAC2:GTP = complex of Rac2, GTP
  RHOG:GTP = complex of GTP, RHOG
  RAC1:GTP,RAC2:GTP,RHOG:GTP:PI3K alpha = complex of PI3K alpha, RAC1:GTP,RAC2:GTP,RHOG:GTP
PMID: 7744773, 7627555, 8645157, 11803464
Next: step 2
Leads on, in another pathway, to: PI3K alpha, beta, gamma convert PIP2 to PIP3

2. PI3K phosphorylates PIP2 to PIP3
A number of different extracellular signals converge on PI3K activation. PI3K can be activated downstream of receptor tyrosine kinases (RTKs) such as FGFR (Ong et al. 2001, Eswarakumar et al. 2005), KIT (Chian et al. 2001, Ronnstrand 2004, Reber et al. 2006), PDGF (Coughlin et al. 1989, Fantl et al. 1992, Heldin et al. 1998), insulin receptor IGF1R (Hadari et al. 1992, Kooijman et al. 1995), and EGFR and its family members (Rodrigues et al. 2000, Jackson et al. 2004, Kainulainen et al. 2000, Junttila et al. 2009). Other proteins, such as CD28 (Pages et al. 1996, Koyasu 2003, Kane and Weiss, 2003) and TRAT1 (Bruyns et al. 1998, Koyasu 2003, Kolsch et al. 2006), can also trigger PI3K activity.
In unstimulated cells, PI3K class IA exists as an inactive heterodimer of a p85 regulatory subunit (encoded by PIK3R1, PIK3R2 or PIK3R3) and a p110 catalytic subunit (encoded by PIK3CA, PIK3CB or PIK3CD). Binding of the iSH2 domain of the p85 regulatory subunit to the ABD and C2 domains of the p110 catalytic subunit both stabilizes p110 and inhibits its catalytic activity. This inhibition is relieved when the SH2 domains of p85 bind phosphorylated tyrosines on activated RTKs or their adaptor proteins. Binding to membrane-associated receptors brings activated PI3K in proximity to its membrane-localized substrate, PIP2 (Mandelker et al. 2009, Burke et al. 2011).
Equation: PIP2 [plasma membrane] + ATP [cytosol] => PIP3 [plasma membrane] + ADP [cytosol]
Catalyst: Activator:PI3K [plasma membrane], 1-phosphatidylinositol-4,5-bisphosphate 3-kinase activity (EC 2.7.1.153)
Activated by: IL33:IL1RL1:IL1RAP-1:MYD88 dimer:IRAK1,IRAK4,TRAF6 [plasma membrane]
Where:
  PIP2 = 1-phosphatidyl-1D-myo-inositol 4,5-bisphosphate(5-)
  PIP3 = 1-phosphatidyl-1D-myo-inositol 3,4,5-trisphosphate(7-)
  Activator:PI3K = any of PI3K:p-KIT:sSCF dimer:p-KIT, CD28:PI3K, PDGF:Phospho-PDGF receptor dimer:PI3K, PI3K bound to TRAT, Phospho-IRS1/2:PI3K(p85:p110), PI3K:GRB2:GAB1:P-ERBB2:P-EGFR, NRG1/2:p-ERBB3:p-ERBB2:PI3K, NRGs/EGFLs:p-ERBB4cyt1:p-ERBB2:PI3K, PI3K:p-ERBB4cyt1, EGF-like ligands:p-6Y-EGFR:GRB2:p-5Y-GAB1:PI3K, CD19 Signalosome, BCAP Signalosome, ICOS:PI3K, Activated FGFR1:p-FRS2:GRB2:GAB1:PI3K, Activated FGFR2:p-FRS2:GRB2:GAB1:PI3K, Activated FGFR3:p-FRS2:GRB2:GAB1:PI3K, Activated FGFR4:p-FRS2:GRB2:GAB1:PI3K, Activated FGFR1:p-FRS2:p-PTPN11:GRB2:GAB1:PI3K, Activated FGFR2:p-FRS2:p-PTPN11:GRB2:GAB1:PI3K, Activated FGFR3:p-FRS2:p-PTPN11:GRB2:GAB1:PI3K, HGF:p-4Y-MET:p-5Y-GAB1, HGF:p-4Y-MET:GRB2-1:p-5Y-GAB1:PI3K, ESRs:STRN:ESTG:MyrG-pY419 SRC:PI3K alpha, RAC1:GTP,RAC2:GTP,RHOG:GTP:PI3K alpha, Active FLT3:GRB2:p-Y GAB2:PI3K, BDNF,NTF4:p-5Y-NTRK2:GRB2:GAB1:PIK3CA:PIK3R1, NTF3:p-5Y-NTRK3 homodimer:PI3K
  PI3K:p-KIT:sSCF dimer:p-KIT = complex of p-KIT complex, PI3K alpha
  p-KIT complex = complex of 2 p-7Y-KIT, sSCF dimer
  p-7Y-KIT: with O4'-phospho-L-tyrosine at 568, O4'-phospho-L-tyrosine at 570, O4'-phospho-L-tyrosine at 703, O4'-phospho-L-tyrosine at 721, O4'-phospho-L-tyrosine at 730, O4'-phospho-L-tyrosine at 823, O4'-phospho-L-tyrosine at 936
  sSCF dimer = complex of 2 sSCF (KITLG)
  CD28:PI3K = complex of phospho CD28:B7-1/B7-2, Class 1A PI3Ks
  phospho CD28:B7-1/B7-2 = complex of Phospho CD28 homodimer, B7-1 homodimer/ B7-2, 2 FYN,LCK
  Phospho CD28 homodimer = complex of 2 p-Y191-CD28
  p-Y191-CD28: with O4'-phospho-L-tyrosine at 191
  B7-1 homodimer/ B7-2 = any of CD80 dimer, CD86
  CD80 dimer = complex of 2 CD80
  FYN,LCK = any of Fyn, LCK
  Class 1A PI3Ks = any of PI3K gamma, PI3K delta, PI3K alpha, PI3K beta
  PI3K gamma = complex of PIK3CG, PI3-kinase gamma, regulatory subunit
  PI3-kinase gamma, regulatory subunit = any of PIK3R5, PIK3R6
  PI3K delta = complex of PI3K-regulatory subunits, PIK3CD
  PI3K beta = complex of PI3K-regulatory subunits, PIK3CB
  PDGF:Phospho-PDGF receptor dimer:PI3K = complex of PI3K, PDGF:Phospho-PDGF receptor dimer
  PI3K = complex of PI3K-catalytic subunit, PI3K-regulatory subunit
  PI3K-catalytic subunit = any of PIK3CA, PIK3CB
  PI3K-regulatory subunit = any of PIK3R1, PIK3R2
  PDGF:Phospho-PDGF receptor dimer = complex of Phospho- PDGF receptor dimer, Active PDGF dimers (AA, AB, BB)
  Phospho- PDGF receptor dimer = any of Phospho-alpha receptor homodimer, Phospho-alpha-Phospho-beta receptor heterodimer, Phospho-beta receptor homodimer
  Phospho-alpha receptor homodimer = complex of 2 p-11Y-PDGFRA
  p-11Y-PDGFRA: with O4'-phospho-L-tyrosine at 1018, O4'-phospho-L-tyrosine at 572, O4'-phospho-L-tyrosine at 574, O4'-phospho-L-tyrosine at 720, O4'-phospho-L-tyrosine at 731, O4'-phospho-L-tyrosine at 742, O4'-phospho-L-tyrosine at 754, O4'-phospho-L-tyrosine at 762, O4'-phospho-L-tyrosine at 768, O4'-phospho-L-tyrosine at 988, O4'-phospho-L-tyrosine at 849
  Phospho-alpha-Phospho-beta receptor heterodimer = complex of p-11Y-PDGFRA, p-12Y-PDGFRB
  p-12Y-PDGFRB: with O4'-phospho-L-tyrosine at 1009, O4'-phospho-L-tyrosine at 1021, O4'-phospho-L-tyrosine at 579, O4'-phospho-L-tyrosine at 581, O4'-phospho-L-tyrosine at 716, O4'-phospho-L-tyrosine at 740, O4'-phospho-L-tyrosine at 751, O4'-phospho-L-tyrosine at 763, O4'-phospho-L-tyrosine at 771, O4'-phospho-L-tyrosine at 775, O4'-phospho-L-tyrosine at 778, O4'-phospho-L-tyrosine at 857
  Phospho-beta receptor homodimer = complex of 2 p-12Y-PDGFRB
  Active PDGF dimers (AA, AB, BB) = any of active PDGF-AA dimer, active PDGF-BB dimer, PDGF A/B heterodimer
  active PDGF-AA dimer = complex of 2 Active platelet-derived growth factor A chain isoforms
  Active platelet-derived growth factor A chain isoforms = any of PDGFA-1, PDGFA-2
  active PDGF-BB dimer = complex of 2 Processed PDGF-B
  Processed PDGF-B = any of PDGFB (82-190), PDGFB(82-241)
  PDGF A/B heterodimer = complex of PDGFA-2, PDGFB (82-190)
  PI3K bound to TRAT = complex of PI3K, p-Y63,Y79,Y110-TRAT1
  p-Y63,Y79,Y110-TRAT1: with O4'-phospho-L-tyrosine at 63, O4'-phospho-L-tyrosine at 79, O4'-phospho-L-tyrosine at 110
  Phospho-IRS1/2:PI3K(p85:p110) = complex of PI3K, Phospho-IRS1/2 (by TRKA)
  Phospho-IRS1/2 (by TRKA) = any of p-Y-IRS1, p-IRS2
  p-Y-IRS1: with O4'-phospho-L-tyrosine
  p-IRS2: with O4'-phospho-L-tyrosine
  PI3K:GRB2:GAB1:P-ERBB2:P-EGFR = complex of PI3Kp85:GRB2:GAB1:P-ERBB2:P-EGFR, PIK3CA
  PI3Kp85:GRB2:GAB1:P-ERBB2:P-EGFR = complex of EGF:p-EGFR:p-ERBB2:GRB2:GAB1, PIK3R1
  EGF:p-EGFR:p-ERBB2:GRB2:GAB1 = complex of GRB2:GAB1, Phosphorylated ERBB2:EGFR heterodimers
  GRB2:GAB1 = complex of GAB1, GRB2-1
  Phosphorylated ERBB2:EGFR heterodimers = any of EGF:p-6Y-EGFR:p-6Y,Y1112-ERBB2, EGF:p-6Y-EGFR:p-7Y,Y1112-ERBB2
  EGF:p-6Y-EGFR:p-6Y,Y1112-ERBB2 = complex of EGF:p-6Y-EGFR, p-6Y,Y1112-ERBB2
  EGF:p-6Y-EGFR = complex of p-6Y-EGFR, EGF
  p-6Y-EGFR: with O4'-phospho-L-tyrosine at 1016, O4'-phospho-L-tyrosine at 1069, O4'-phospho-L-tyrosine at 1092, O4'-phospho-L-tyrosine at 1110, O4'-phospho-L-tyrosine at 1172, O4'-phospho-L-tyrosine at 1197
  p-6Y,Y1112-ERBB2: with O4'-phospho-L-tyrosine at 1023, O4'-phospho-L-tyrosine at 1112, O4'-phospho-L-tyrosine at 1139, O4'-phospho-L-tyrosine at 1196, O4'-phospho-L-tyrosine at 1221, O4'-phospho-L-tyrosine at 1222, O4'-phospho-L-tyrosine at 1248
  EGF:p-6Y-EGFR:p-7Y,Y1112-ERBB2 = complex of EGF:p-6Y-EGFR, p-7Y,Y1112-ERBB2
  p-7Y,Y1112-ERBB2: with O4'-phospho-L-tyrosine at 1023, O4'-phospho-L-tyrosine at 1112, O4'-phospho-L-tyrosine at 1139, O4'-phospho-L-tyrosine at 1196, O4'-phospho-L-tyrosine at 1221, O4'-phospho-L-tyrosine at 1222, O4'-phospho-L-tyrosine at 1248, O4'-phospho-L-tyrosine at 877
  NRG1/2:p-ERBB3:p-ERBB2:PI3K = complex of NRG1/2:p-ERBB3:p-ERBB2:PIK3R1, PIK3CA
  NRG1/2:p-ERBB3:p-ERBB2:PIK3R1 = complex of Phosphorylated ERBB2:ERBB3 heterodimers, PIK3R1
  Phosphorylated ERBB2:ERBB3 heterodimers = any of NRG1/2:p-10Y-ERBB3:p-Y-ERBB2, NRG1/2:p-10Y-ERBB3:p-Y,877-ERBB2
  NRG1/2:p-10Y-ERBB3:p-Y-ERBB2 = complex of p-Y-ERBB2, NRG1/2:p-10Y-ERBB3
  p-Y-ERBB2: with O4'-phospho-L-tyrosine
  NRG1/2:p-10Y-ERBB3 = complex of NRG1/2, p-ERBB3
  NRG1/2 = any of NRG2, NRG1
  NRG1 = any of NRG1, NRG1-10
  p-ERBB3: with O4'-phospho-L-tyrosine at 1328, O4'-phospho-L-tyrosine at 1054, O4'-phospho-L-tyrosine at 1197, O4'-phospho-L-tyrosine at 1199, O4'-phospho-L-tyrosine at 1222, O4'-phospho-L-tyrosine at 1224, O4'-phospho-L-tyrosine at 1260, O4'-phospho-L-tyrosine at 1262, O4'-phospho-L-tyrosine at 1276, O4'-phospho-L-tyrosine at 1289
  NRG1/2:p-10Y-ERBB3:p-Y,877-ERBB2 = complex of NRG1/2:p-10Y-ERBB3, p-Y,Y877-ERBB2
  p-Y,Y877-ERBB2: with O4'-phospho-L-tyrosine, O4'-phospho-L-tyrosine at 877
  NRGs/EGFLs:p-ERBB4cyt1:p-ERBB2:PI3K = complex of Phosphorylated ERBB2:ERBB4cyt1 heterodimers, PIK3CA:PIK3R1
  Phosphorylated ERBB2:ERBB4cyt1 heterodimers = any of NRGs/EGFLs:p-ERBB4cyt1:p-6Y-ERBB2, NRGs/EGFLs:p-ERBB4cyt1:p-7Y-ERBB2
  NRGs/EGFLs:p-ERBB4cyt1:p-6Y-ERBB2 = complex of NRGs/EGF-like ligands:p-ERBB4cyt1, p-6Y-ERBB2
  NRGs/EGF-like ligands:p-ERBB4cyt1 = complex of p-ERBB4cyt1, NRGs/EGF-like ligands
  p-ERBB4cyt1 = any of p-ERBB4 JM-A CYT-1, p-ERBB4 JM-B CYT-1
  p-ERBB4 JM-A CYT-1: with O4'-phospho-L-tyrosine at 1056, O4'-phospho-L-tyrosine at 1188, O4'-phospho-L-tyrosine at 1242
  p-ERBB4 JM-B CYT-1: with O4'-phospho-L-tyrosine at 1046, O4'-phospho-L-tyrosine at 1178, O4'-phospho-L-tyrosine at 1232
  NRGs/EGF-like ligands = any of EGF-like growth factors, NRG1/2/3/4
  EGF-like growth factors = any of BTC(32-111), EREG(63-108), HBEGF(63-148)
  NRG1/2/3/4 = any of NRG1, NRG4, NRG2, NRG3
  p-6Y-ERBB2: with O4'-phospho-L-tyrosine at 1023, O4'-phospho-L-tyrosine at 1139, O4'-phospho-L-tyrosine at 1196, O4'-phospho-L-tyrosine at 1221, O4'-phospho-L-tyrosine at 1222, O4'-phospho-L-tyrosine at 1248
  NRGs/EGFLs:p-ERBB4cyt1:p-7Y-ERBB2 = complex of NRGs/EGF-like ligands:p-ERBB4cyt1, p-7Y-ERBB2
  p-7Y-ERBB2: with O4'-phospho-L-tyrosine at 1023, O4'-phospho-L-tyrosine at 1139, O4'-phospho-L-tyrosine at 1196, O4'-phospho-L-tyrosine at 1221, O4'-phospho-L-tyrosine at 1222, O4'-phospho-L-tyrosine at 1248, O4'-phospho-L-tyrosine at 877
  PIK3CA:PIK3R1 = complex of PIK3CA, PIK3R1
  PI3K:p-ERBB4cyt1 = complex of p-ERBB4cyt1 homodimers, PIK3CA:PIK3R1
  p-ERBB4cyt1 homodimers = any of p-ERBB4jmAcyt1, p-ERBB4jmBcyt1
  p-ERBB4jmAcyt1 = complex of 2 NRGs/EGF-like ligands:P-ERBB4jmAcyt1
  NRGs/EGF-like ligands:P-ERBB4jmAcyt1 = complex of NRGs/EGF-like ligands, p-ERBB4 JM-A CYT-1
  p-ERBB4jmBcyt1 = complex of 2 NRGs/EGF-like ligands:P-ERBB4jmBcyt1
  NRGs/EGF-like ligands:P-ERBB4jmBcyt1 = complex of NRGs/EGF-like ligands, p-ERBB4 JM-B CYT-1
  EGF-like ligands:p-6Y-EGFR:GRB2:p-5Y-GAB1:PI3K = complex of GRB2:Phospho GAB1-EGF-Phospho-EGFR dimer, PIK3CA:PIK3R1
  GRB2:Phospho GAB1-EGF-Phospho-EGFR dimer = complex of GRB2:p-5Y-GAB1,GRB2:p-5Y-GAB1:PIP3, EGF-like ligands:p-6Y EGFR dimer
  GRB2:p-5Y-GAB1,GRB2:p-5Y-GAB1:PIP3 = any of GRB2:Phospho-GAB1, GRB2:p-5Y-GAB1:PIP3
  GRB2:Phospho-GAB1 = complex of GRB2-1, p-5Y-GAB1
  p-5Y-GAB1: with O4'-phospho-L-tyrosine at 627, O4'-phospho-L-tyrosine at 659, O4'-phospho-L-tyrosine at 447, O4'-phospho-L-tyrosine at 472, O4'-phospho-L-tyrosine at 589
  GRB2:p-5Y-GAB1:PIP3 = complex of PIP3, GRB2:Phospho-GAB1
  EGF-like ligands:p-6Y EGFR dimer = complex of 2 EGF-like ligands, 2 p-6Y-EGFR
  EGF-like ligands = any of EGF, TGFA(40-89), AREG(101-187), EPGN(23-154), BTC(32-111), EREG(63-108), HBEGF(63-148)
  CD19 Signalosome = complex of VAV1, GRB2-1, PI3K p85:p110, p-6Y-CD19
  PI3K p85:p110 = complex of PIK3CD, PIK3R1
  p-6Y-CD19: with O4'-phospho-L-tyrosine at 348, O4'-phospho-L-tyrosine at 378, O4'-phospho-L-tyrosine at 409, O4'-phospho-L-tyrosine at 439, O4'-phospho-L-tyrosine at 500, O4'-phospho-L-tyrosine at 531
  BCAP Signalosome = complex of p-4Y-PIK3AP1, PI3K p85:p110
  p-4Y-PIK3AP1: with O4'-phospho-L-tyrosine at 263, O4'-phospho-L-tyrosine at 419, O4'-phospho-L-tyrosine at 444, O4'-phospho-L-tyrosine at 459
  ICOS:PI3K = complex of p-Y180-ICOS, Class 1A PI3Ks
  p-Y180-ICOS: with O4'-phospho-L-tyrosine at 180
  Activated FGFR1:p-FRS2:GRB2:GAB1:PI3K = complex of Activated FGFR1:p-FRS2:GRB2:GAB1:PIK3R1, PIK3CA
  Activated FGFR1:p-FRS2:GRB2:GAB1:PIK3R1 = complex of GRB2:GAB1:PIK3R1, Activated FGFR1:p-FRS2
  GRB2:GAB1:PIK3R1 = complex of GRB2:GAB1, PIK3R1
  Activated FGFR1:p-FRS2 = complex of Activated FGFR1, p-6Y-FRS2(1-508)
  Activated FGFR1 = any of Activated FGFR1b homodimer, Activated FGFR1c homodimer, Activated FGFR1c bound to FGF23:Klotho
  Activated FGFR1b homodimer = complex of HS, p-8Y-FGFR1b dimer, 2 FGFR1b-binding FGFs
  HS = heparan sulfate
  p-8Y-FGFR1b dimer = complex of 2 p-8Y-FGFR1b
  p-8Y-FGFR1b: with O4'-phospho-L-tyrosine at 463, O4'-phospho-L-tyrosine at 583, O4'-phospho-L-tyrosine at 585, O4'-phospho-L-tyrosine at 653, O4'-phospho-L-tyrosine at 654, O4'-phospho-L-tyrosine at 730, O4'-phospho-L-tyrosine at 766, O4'-phospho-L-tyrosine at 776
  FGFR1b-binding FGFs = any of FGF1, FGF2(143-288), FGF3, FGF10, FGF22
  Activated FGFR1c homodimer = complex of 2 FGFR1c-binding FGFs, HS, 2 p-8Y-FGFR1c
  FGFR1c-binding FGFs = any of FGF1, FGF2(143-288), FGF4, FGF5-1, FGF6, FGF8-1, FGF9, FGF17-1, FGF20, GalNAc-T178-FGF23(25-251)
  GalNAc-T178-FGF23(25-251): with O-(N-acetylamino)galactosyl-L-threonine at 178
  p-8Y-FGFR1c: with O4'-phospho-L-tyrosine at 463, O4'-phospho-L-tyrosine at 583, O4'-phospho-L-tyrosine at 585, O4'-phospho-L-tyrosine at 653, O4'-phospho-L-tyrosine at 654, O4'-phospho-L-tyrosine at 730, O4'-phospho-L-tyrosine at 766, O4'-phospho-L-tyrosine at 776
  Activated FGFR1c bound to FGF23:Klotho = complex of 2 Klotho bound to FGF23, HS, 2 p-8Y-FGFR1c
  Klotho bound to FGF23 = complex of FGF23(25-251), Klotho homodimer
  Klotho homodimer = complex of 2 Klotho
  Klotho = any of Membrane-bound Klotho homodimer, Secreted Klotho homodimer
  Membrane-bound Klotho homodimer = complex of 2 KL-1
  Secreted Klotho homodimer = complex of 2 KL-2
  p-6Y-FRS2(1-508): with O4'-phospho-L-tyrosine at 436, O4'-phospho-L-tyrosine at 196, O4'-phospho-L-tyrosine at 306, O4'-phospho-L-tyrosine at 349, O4'-phospho-L-tyrosine at 392, O4'-phospho-L-tyrosine at 471
  Activated FGFR2:p-FRS2:GRB2:GAB1:PI3K = complex of PIK3CA, Activated FGFR2:p-FRS2:GRB2:GAB1:PIK3R1
  Activated FGFR2:p-FRS2:GRB2:GAB1:PIK3R1 = complex of Activated FGFR2:p-FRS2, GRB2:GAB1:PIK3R1
  Activated FGFR2:p-FRS2 = complex of p-6Y-FRS2(1-508), Activated FGFR2
  Activated FGFR2 = any of Activated FGFR2b homodimer bound to FGF, Activated FGFR2c homodimer bound to FGF
  Activated FGFR2b homodimer bound to FGF = any of Activated FGFR2b long homodimer, Activated FGFR2b short homodimer bound to FGF
  Activated FGFR2b long homodimer = complex of 2 p-8Y-FGFR2-3, 2 FGFR2b-binding FGFs, HS
  p-8Y-FGFR2-3: with O4'-phospho-L-tyrosine at 467, O4'-phospho-L-tyrosine at 587, O4'-phospho-L-tyrosine at 589, O4'-phospho-L-tyrosine at 657, O4'-phospho-L-tyrosine at 658, O4'-phospho-L-tyrosine at 734, O4'-phospho-L-tyrosine at 770, O4'-phospho-L-tyrosine at 780
  FGFR2b-binding FGFs = any of FGF1, FGF3, FGF7, FGF10, FGF22
  Activated FGFR2b short homodimer bound to FGF = complex of 2 FGFR2b-binding FGFs, 2 p-8Y-FGFR2-18, HS
  p-8Y-FGFR2-18: with O4'-phospho-L-tyrosine at 465, O4'-phospho-L-tyrosine at 585, O4'-phospho-L-tyrosine at 587, O4'-phospho-L-tyrosine at 655, O4'-phospho-L-tyrosine at 656, O4'-phospho-L-tyrosine at 732, O4'-phospho-L-tyrosine at 768, O4'-phospho-L-tyrosine at 777
  Activated FGFR2c homodimer bound to FGF = any of Activated FGFR2c long homodimer, Activated FGFR2c short homodimer bound to FGF
  Activated FGFR2c long homodimer = complex of 2 p-8Y-FGFR2c long, HS, 2 FGFR2c-binding FGFs
  p-8Y-FGFR2c long: with O4'-phospho-L-tyrosine at 466, O4'-phospho-L-tyrosine at 586, O4'-phospho-L-tyrosine at 588, O4'-phospho-L-tyrosine at 656, O4'-phospho-L-tyrosine at 657, O4'-phospho-L-tyrosine at 733, O4'-phospho-L-tyrosine at 769, O4'-phospho-L-tyrosine at 779
  FGFR2c-binding FGFs = any of FGF1, FGF2(143-288), FGF4, FGF5-1, FGF6, FGF8-1, FGF9, FGF16, FGF17-1, FGF18, FGF20, GalNAc-T178-FGF23(25-251)
  Activated FGFR2c short homodimer bound to FGF = complex of 2 p-8Y-FGFR2-5, HS, 2 FGFR2c-binding FGFs
  p-8Y-FGFR2-5: with O4'-phospho-L-tyrosine at 464, O4'-phospho-L-tyrosine at 584, O4'-phospho-L-tyrosine at 586, O4'-phospho-L-tyrosine at 654, O4'-phospho-L-tyrosine at 655, O4'-phospho-L-tyrosine at 731, O4'-phospho-L-tyrosine at 767, O4'-phospho-L-tyrosine at 777
  Activated FGFR3:p-FRS2:GRB2:GAB1:PI3K = complex of Activated FGFR3:p-FRS2:GRB2:GAB1:PIK3R1, PIK3CA
  Activated FGFR3:p-FRS2:GRB2:GAB1:PIK3R1 = complex of Activated FGFR3:p-FRS2, GRB2:GAB1:PIK3R1
  Activated FGFR3:p-FRS2 = complex of Activated FGFR3, p-6Y-FRS2(1-508)
  Activated FGFR3 = any of Activated FGFR3b homodimer, Activated FGFR3c homodimer
  Activated FGFR3b homodimer = complex of 2 FGFR3b-binding FGFs, HS, 2 p-6Y-FGFR3b
  FGFR3b-binding FGFs = any of FGF1, FGF8-1, FGF9, FGF17-1, FGF18, FGF20
  p-6Y-FGFR3b: with O4'-phospho-L-tyrosine at 579, O4'-phospho-L-tyrosine at 649, O4'-phospho-L-tyrosine at 650, O4'-phospho-L-tyrosine at 726, O4'-phospho-L-tyrosine at 762, O4'-phospho-L-tyrosine at 772
  Activated FGFR3c homodimer = complex of 2 FGFR3c-binding FGFs, HS, 2 p-6Y-FGFR3c
  FGFR3c-binding FGFs = any of FGF1, FGF2(143-288), FGF4, FGF5-1, FGF8-1, FGF9, FGF16, FGF17-1, FGF18, FGF20, GalNAc-T178-FGF23(25-251)
  p-6Y-FGFR3c: with O4'-phospho-L-tyrosine at 577, O4'-phospho-L-tyrosine at 647, O4'-phospho-L-tyrosine at 648, O4'-phospho-L-tyrosine at 724, O4'-phospho-L-tyrosine at 760, O4'-phospho-L-tyrosine at 770
  Activated FGFR4:p-FRS2:GRB2:GAB1:PI3K = complex of Activated FGFR4:p-FRS2:GRB2:GAB1:PIK3R1, PIK3CA
  Activated FGFR4:p-FRS2:GRB2:GAB1:PIK3R1 = complex of GRB2:GAB1:PIK3R1, Activated FGFR4:p-FRS2
  Activated FGFR4:p-FRS2 = complex of p-6Y-FRS2(1-508), Activated FGFR4
  Activated FGFR4 = any of Activated FGFR4 homodimer, Activated FGFR4 bound to FGF19:BetaKlotho
  Activated FGFR4 homodimer = complex of 2 FGFR4-binding FGFs, 2 p-5Y-FGFR4, HS
  FGFR4-binding FGFs = any of FGF1, FGF2(143-288), FGF4, FGF6, FGF8-1, FGF9, FGF16, FGF17-1, FGF18, FGF19, FGF20, GalNAc-T178-FGF23(25-251)
  p-5Y-FGFR4: with O4'-phospho-L-tyrosine at 643, O4'-phospho-L-tyrosine at 642, O4'-phospho-L-tyrosine at 719, O4'-phospho-L-tyrosine at 754, O4'-phospho-L-tyrosine at 764
  Activated FGFR4 bound to FGF19:BetaKlotho = complex of 2 KLB, 2 FGF19, 2 p-5Y-FGFR4
  Activated FGFR1:p-FRS2:p-PTPN11:GRB2:GAB1:PI3K = complex of Activated FGFR:p-FRS2:p-PTPN11:GRB2:GAB1:PIK3R1, PIK3CA
  Activated FGFR:p-FRS2:p-PTPN11:GRB2:GAB1:PIK3R1 = complex of GRB2:GAB1:PIK3R1, Activated FGFR1:p-FRS2:p-PTPN11
  Activated FGFR1:p-FRS2:p-PTPN11 = complex of Activated FGFR1:p-FRS2, p-Y542,Y580-PTPN11
  p-Y542,Y580-PTPN11: with O4'-phospho-L-tyrosine at 542, O4'-phospho-L-tyrosine at 580
  Activated FGFR2:p-FRS2:p-PTPN11:GRB2:GAB1:PI3K = complex of Activated FGFR2:p-FRS2:p-PTPN11:GRB2:GAB1:PIK3R1, PIK3CA
  Activated FGFR2:p-FRS2:p-PTPN11:GRB2:GAB1:PIK3R1 = complex of GRB2:GAB1:PIK3R1, Activated FGFR2:p-FRS2:p-PTPN11
  Activated FGFR2:p-FRS2:p-PTPN11 = complex of Activated FGFR2:p-FRS2, p-Y542,Y580-PTPN11
  Activated FGFR3:p-FRS2:p-PTPN11:GRB2:GAB1:PI3K = complex of PIK3CA, Activated FGFR3:p-FRS2:p-PTPN11:GRB2:GAB1:PIK3R1
  Activated FGFR3:p-FRS2:p-PTPN11:GRB2:GAB1:PIK3R1 = complex of Activated FGFR3:p-FRS2:p-PTPN11, GRB2:GAB1:PIK3R1
  Activated FGFR3:p-FRS2:p-PTPN11 = complex of Activated FGFR3:p-FRS2, p-Y542,Y580-PTPN11
  HGF:p-4Y-MET:p-5Y-GAB1, HGF:p-4Y-MET:GRB2-1:p-5Y-GAB1:PI3K = complex of HGF:p-4Y-MET:p-5Y-GAB1, HGF:p-4Y-MET:GRB2-1:p-5Y-GAB1, PIK3CA:PIK3R1
  HGF:p-4Y-MET:p-5Y-GAB1, HGF:p-4Y-MET:GRB2-1:p-5Y-GAB1 = any of HGF:p-4Y-MET dimer:GRB2-1:p-5Y-GAB1, HGF:p-4Y-MET dimer:p-5Y-GAB1
  HGF:p-4Y-MET dimer:GRB2-1:p-5Y-GAB1 = complex of GRB2-1, HGF:p-4Y-MET dimer, p-5Y-GAB1
  HGF:p-4Y-MET dimer = complex of 2 HGF dimer:p-4Y-MET
  HGF dimer:p-4Y-MET = complex of p-4Y-MET {O4'-phospho-L-tyrosine at 1234, O4'-phospho-L-tyrosine at 1235, O4'-phospho-L-tyrosine at 1349, O4'-phospho-L-tyrosine at 1356}, HGF dimer
  HGF dimer = complex of HGF(495-728), HGF(32-494)
  HGF:p-4Y-MET dimer:p-5Y-GAB1 = complex of HGF:p-4Y-MET dimer, p-5Y-GAB1
  ESRs:STRN:ESTG:MyrG-pY419 SRC:PI3K alpha = complex of ESRs:STRN:ESTG:MyrG-pY419-SRC, PI3K alpha
  ESRs:STRN:ESTG:MyrG-pY419-SRC = complex of MyrG-p-Y419-SRC, ESRs:STRN:ESTG
  MyrG-p-Y419-SRC: with N-myristoylglycine at 2, O4'-phospho-L-tyrosine at 419
  ESRs:STRN:ESTG = complex of 2 ESRs, 2 ESTG, 2 STRN
  ESRs = any of ESR1, ESR2, ER36 (ESR1)
  ESTG = estrogen
  Active FLT3:GRB2:p-Y GAB2:PI3K = complex of Active FLT3:GRB2:p-Y-GAB2:PIK3R1, PIK3CA
  Active FLT3:GRB2:p-Y-GAB2:PIK3R1 = complex of PIK3R1, Active FLT3:GRB2:p-Y-GAB2
  Active FLT3:GRB2:p-Y-GAB2 = complex of p-Y-GAB2, Active FLT3: GRB2
  p-Y-GAB2: with O4'-phospho-L-tyrosine
  Active FLT3: GRB2 = complex of GRB2-1, Active FLT3
  Active FLT3 = complex of 2 Autophosphorylated FLT3, FLT3LG dimer
  Autophosphorylated FLT3: with O4'-phospho-L-tyrosine at 589, O4'-phospho-L-tyrosine at 591, O4'-phospho-L-tyrosine at 599, O4'-phospho-L-tyrosine at 768, O4'-phospho-L-tyrosine at 955, O4'-phospho-L-tyrosine at 969
  FLT3LG dimer = complex of 2 FLT3LG
  BDNF,NTF4:p-5Y-NTRK2:GRB2:GAB1:PIK3CA:PIK3R1 = complex of GRB2:GAB1, BDNF,NTF4:p-5Y-NTRK2, PIK3CA:PIK3R1
  BDNF,NTF4:p-5Y-NTRK2 = any of BDNF:p-5Y-NTRK2 homodimer, NT-4:p-5Y-TRKB homodimer
  BDNF:p-5Y-NTRK2 homodimer = complex of p-5Y-NTRK2, BDNF:p-5Y-TRKB
  p-5Y-NTRK2: with O4'-phospho-L-tyrosine at 516, O4'-phospho-L-tyrosine at 702, O4'-phospho-L-tyrosine at 706, O4'-phospho-L-tyrosine at 707, O4'-phospho-L-tyrosine at 817
  BDNF:p-5Y-TRKB = complex of p-5Y-NTRK2, BDNF homodimer
  BDNF homodimer = complex of 2 BDNF
  NT-4:p-5Y-TRKB homodimer = complex of NT-4:p-5Y-TRKB, p-5Y-NTRK2
  NT-4:p-5Y-TRKB = complex of NTF4 homodimer, p-5Y-NTRK2
  NTF4 homodimer = complex of 2 NTF4
  NTF3:p-5Y-NTRK3 homodimer:PI3K = complex of NTF3:p-5Y-NTRK3 homodimer, PIK3CA:PIK3R1
  NTF3:p-5Y-NTRK3 homodimer = complex of NTF3 homodimer, 2 p-5Y-NTRK3
  NTF3 homodimer = complex of 2 NTF3
  p-5Y-NTRK3: with O4'-phospho-L-tyrosine at 516, O4'-phospho-L-tyrosine at 705, O4'-phospho-L-tyrosine at 709, O4'-phospho-L-tyrosine at 710, O4'-phospho-L-tyrosine at 834
  IL33:IL1RL1:IL1RAP-1:MYD88 dimer:IRAK1,IRAK4,TRAF6 = complex of IL33:IL1RL1:IL1RAP-1:MYD88 dimer, IRAK1, IRAK4, TRAF6
  IL33:IL1RL1:IL1RAP-1:MYD88 dimer = complex of IL33:IL1RL1:IL1RAP-1, 2xMYD88
  IL33:IL1RL1:IL1RAP-1 = complex of IL1RAP-1, IL1RL1:IL33
  IL1RL1:IL33 = complex of IL1RL1 (IL33R), IL33
  2xMYD88 = complex of 2 MyD88
PMID: 11353842, 7543144, 10722704, 11520784, 19805105, 10648629, 12660731, 16612002, 21827948, 15059917, 19411071, 1381348, 15863030, 15526160, 8621607, 12670391, 1374684, 9739761, 2466336, 16483568, 9687533
Follows, from another pathway: Recruitment of PI3K to plasma membrane; PI3K binds ICOS; PI4P is phosphorylated to PI(4,5)P2 by PIP5K1A-C at the plasma membrane; PI5P is phosphorylated to PI(4,5)P2 by PIP4K2 dimers at the plasma membrane; PI3K binds to EGF:EGFR:GRB2:GAB1; Activated FGFR1:p-FRS2:GRB2:GAB1:PI3KR1 binds PIK3CA; Activated FGFR1:p-FRS2:p-PPTN11:GRB2:GAB1:PIK3R1 binds PIK3CA; Activated FGFR2:p-FRS2:GRB2:GAB1:PI3KR1 binds PIK3CA; Activated FGFR2:p-FRS2:p-PPTN11:GRB2:GAB1:PIK3R1 binds PIK3CA; Activated FGFR3:p-FRS2:GRB2:GAB1:PI3KR1 binds PIK3CA; Activated FGFR3:p-FRS2:p-PPTN11:GRB2:GAB1:PIK3R1 binds PIK3CA; Activated FGFR4:p-FRS2:GRB2:GAB1:PI3KR1 binds PIK3CA; Activated FGFR4:p-FRS2:p-PPTN11:GRB2:GAB1:PIK3R1binds PIK3CA; Active IRS recruits PI3K to the plasma membrane and activates it; Activated NTRK2 recruits PI3K; Activated NTRK3 binds PI3K; PI3-kinase binds to the active receptor; Direct recruitment of PI3K to p-KIT; Binding of PI3K to ERBB2:p-ERBB3 heterodimer; Binding of PI3K to p-ERBB2:p-ERBB4 CYT-1 heterodimers; Binding of PI3K to GRB2:GAB1 in complex with phosphorylated heterodimer of ERBB2 and EGFR; Binding of p85 subunit of PI3K (PIK3R1) to p-ERBB4cyt1 homodimers
Next: step 3, step 5
Leads on, in another pathway, to: PTEN dephosphorylates PIP3

3. PIP3 recruits AKT to the membrane
PIP3 generated by PI3K recruits AKT (also known as protein kinase B) to the membrane, through its PH (pleckstrin-homology) domains. The binding of PIP3 to the PH domain of AKT is the rate-limiting step in AKT activation (Scheid et al. 2002). In mammals there are three AKT isoforms (AKT1-3) encoded by three separate genes. The three isoforms share a high degree of amino acid identity and have indistinguishable substrate specificity in vitro. However, isoform-preferred substrates in vivo cannot be ruled out. The relative expression of the three isoforms differs in different mammalian tissues: AKT1 is the predominant isoform in the majority of tissues, AKT2 is the predominant isoform in insulin-responsive tissues, and AKT3 is the predominant isoform in brain and testes. All 3 isoforms are expressed in human and mouse platelets (Yin et al. 2008; O'Brien et al. 2008). Note: all data in the pathway refer to AKT1, which is the most studied.
Equation: PIP3 [plasma membrane] + AKT [cytosol] => AKT:PIP3 [plasma membrane]
Where:
  AKT = any of AKT1, AKT3, AKT2
  AKT:PIP3 = complex of PIP3, AKT
PMID: 12167717, 17914025
Follows, from another pathway: PI3K alpha, beta, gamma convert PIP2 to PIP3; PI3K bound to TRAT1 phosphorylates PIP2 to PIP3; CD28 bound PI3K phosphorylates PIP2 to PIP3; BCAP Signalosome phosphorylates PI(4,5)P2 forming PI(3,4,5)P3; CD19 Signalosome phosphorylates PI(4,5)P2 forming PI(3,4,5)P3; PI3K produces PIP3 and other phosphatidyl inositides; G beta:gamma activated PI3Kgamma converts PIP2 to PIP3
Next: step 4

4. mTORC2 phosphorylates AKT at S473
Under conditions of growth and mitogen stimulation S473 phosphorylation of AKT is carried out by mTOR (mammalian Target of Rapamycin). This kinase is found in two structurally and functionally distinct protein complexes, named TOR complex 1 (TORC1) and TOR complex 2 (TORC2). It is TORC2 complex, which is composed of mTOR, RICTOR, SIN1 (also named MAPKAP1) and LST8, that phosphorylates AKT at S473 (Sarbassov et al., 2005). This complex also regulates actin cytoskeletal reorganization (Jacinto et al., 2004; Sarbassov et al., 2004). TORC1, on the other hand, is a major regulator of ribosomal biogenesis and protein synthesis (Hay and Sonenberg, 2004). TORC1 regulates these processes largely by the phosphorylation/inactivation of the repressors of mRNA translation 4E binding proteins (4E BPs) and by the phosphorylation/activation of ribosomal S6 kinase (S6K1). TORC1 is also the principal regulator of autophagy. In other physiological conditions, other kinases may be responsible for AKT S473 phosphorylation.
Phosphorylation of AKT on S473 by TORC2 complex is a prerequisite for AKT phosphorylation on T308 by PDPK1 (Scheid et al. 2002, Sarabassov et al. 2005).
Equation: AKT:PIP3 [plasma membrane] + ATP [cytosol] => ADP [cytosol] + p-S-AKT:PIP3 [plasma membrane]
Catalyst: mTORC2:PIP3 [plasma membrane], protein serine/threonine kinase activity (active unit: mTOR) (EC 2.7.11.-)
Inhibited by: AKT:PIP3:THEM4/TRIB3 [plasma membrane] (active unit: THEM4/TRIB3)
Where:
  p-S-AKT:PIP3 = complex of PIP3, p-S-AKT
  p-S-AKT = any of p-S473-AKT1, p-S474-AKT2, p-S472-AKT3
  p-S473-AKT1: with O-phospho-L-serine at 473
  p-S474-AKT2: with O-phospho-L-serine at 474
  p-S472-AKT3: with O-phospho-L-serine at 472
  mTORC2:PIP3 = complex of RICTOR, PRR5, MAPKAP1:PIP3, mTOR, mLst8
  MAPKAP1:PIP3 = complex of MAPKAP1, PIP3
  AKT:PIP3:THEM4/TRIB3 = complex of AKT:PIP3, THEM4/TRIB3
  THEM4/TRIB3 = any of THEM4, TRIB3
PMID: 15314020, 15268862, 15467718, 19303758, 12167717, 15718470
Next: step 6

5. PIP3 recruits PDPK1 to the membrane
PIP3 generated by PI3K recruits phosphatidylinositide-dependent protein kinase 1 (PDPK1 i.e. PDK1) to the membrane, through its PH (pleckstrin-homology) domain. PDPK1 binds PIP3 with high affinity, and also shows low affinity for PIP2 (Currie et al. 1999).
Equation: PIP3 [plasma membrane] + PDPK1 [cytosol] => PDK1:PIP3 [plasma membrane]
Where:
  PDK1:PIP3 = complex of PIP3, PDPK1
PMID: 9895304
Follows, from another pathway: PI3K alpha, beta, gamma convert PIP2 to PIP3; PI3K bound to TRAT1 phosphorylates PIP2 to PIP3; CD28 bound PI3K phosphorylates PIP2 to PIP3; BCAP Signalosome phosphorylates PI(4,5)P2 forming PI(3,4,5)P3; CD19 Signalosome phosphorylates PI(4,5)P2 forming PI(3,4,5)P3; PI3K produces PIP3 and other phosphatidyl inositides; VEGFA dimer:p-6Y-VEGFR2 dimer:PI3K phosphorylates PIP2 to PIP3; G beta:gamma activated PI3Kgamma converts PIP2 to PIP3
Next: step 6
Leads on, in another pathway, to: PDPK1 binds PRKCZ

6. AKT binds PDPK1
Once phosphorylated on serine residue S473, AKT bound to PIP3 forms a complex with PIP3-bound PDPK1 i.e. PDK1 (Scheid et al. 2002, Sarabassov et al. 2005)
Equation: PDK1:PIP3 + p-S-AKT:PIP3 => p-S-AKT:PDPK1:PIP3
Location: plasma membrane
Where:
  p-S-AKT:PDPK1:PIP3 = complex of PDK1:PIP3, p-S-AKT:PIP3
PMID: 12167717, 15718470
Next: step 7

7. PDPK1 phosphorylates AKT at T308
Once AKT is localized at the plasma membrane, it is phosphorylated at two critical residues for its full activation. These residues are a threonine (T308 in AKT1) in the activation loop within the catalytic domain, and a serine (S473 in AKT1), in a hydrophobic motif (HM) within the carboxy terminal, non-catalytic region. PDPK1 (PDK1) is the activation loop kinase; this kinase can also directly phosphorylate p70S6K. The HM kinase, previously termed PDK2, has been identified as the mammalian TOR (Target Of Rapamycin; Sarbassov et al., 2005) but several other kinases are also able to phosphorylate AKT at S473. Phosphorylation of AKT at S473 by TORC2 complex is a prerequisite for PDPK1-mediated phosphorylation of AKT threonine T308 (Scheid et al. 2002, Sarabassov et al. 2005).
Equation: p-S-AKT:PDPK1:PIP3 [plasma membrane] + ATP [cytosol] => PDK1:PIP3 [plasma membrane] + ADP [cytosol] + Active AKT [cytosol]
Catalyst: p-S-AKT:PDPK1:PIP3 [plasma membrane], protein serine/threonine kinase activity (active unit: PDPK1) (EC 2.7.11.-)
Inhibited by: N:M:PDPK1 [plasma membrane] (active unit: M(1-221))
Where:
  Active AKT = any of p-T308,S473-AKT1, p-T309,S474-AKT2, p-T305,S472-AKT3
  p-T308,S473-AKT1: with O-phospho-L-threonine at 308, O-phospho-L-serine at 473
  p-T309,S474-AKT2: with O-phospho-L-threonine at 309, O-phospho-L-serine at 474
  p-T305,S472-AKT3: with O-phospho-L-threonine at 305, O-phospho-L-serine at 472
  N:M:PDPK1 = complex of N dimer, M(1-221), PDPK1
  N dimer = complex of 2 SUMO1-K62-ADPr-p-11S,2T-metR95,177-N {sumoylated lysine at 61, adenosine diphosphoribosyl (ADP-ribosyl) modified residue, O-phospho-L-serine at 188, O-phospho-L-serine at 206, O-phospho-L-serine at 176, O-phospho-L-serine at 180, O-phospho-L-serine at 184, O-phospho-L-serine at 194, O-phospho-L-threonine at 198, O-phospho-L-serine at 202, O-phospho-L-serine at 201, O-phospho-L-threonine at 205, O-phospho-L-serine at 23, O-phospho-L-serine at 79, O-phospho-L-serine at 183, omega-N-methyl-L-arginine at 95, omega-N-methyl-L-arginine at 177}
PMID: 7637810, 12167717, 34513728, 9736715, 15718470
Next: step 8
Leads on, in another pathway, to: AKT phosphorylates BAD; Phosphorylation of complexed TSC2 by PKB; Activated AKT phosphorylates AKT1S1 (PRAS40); AKT1 binds eNOS complex via HSP90; AKT phosphorylates caspase-9; AKT phosphorylates MKRN1; AKT phosphorylates MDM2; AKT phosphorylates GSK3; AKT interacts and phosphorylates Cot; AKT phosphorylates PHF20; AKT phosphorylates AKT1S1 (PRAS40); AKT phosphorylates p21Cip1 and p27Kip1; Phosphorylation of TSC2 by AKT (PKB); Phosphorylation of USP8 by P-AKT; Active AKT phosphorylates DENND1A and DENND1B in response to insulin signaling; AKT phosphorylates TSC2, inhibiting it; AKT phosphorylates KAT6A; AKT phosphorylates IKKalpha; AKT1 phosphorylates NOTCH4

8. AKT translocates to the nucleus
AKT, phosphorylated at threonine (AKT1 308; AKT2 309; AKT3 305) and serine (AKT1 473; AKT2 474; AKT3 472) translocates to the nucleus, reaching a maximum after 15 min and returning to a basal level after 45 min of NGF stimulation. Control of the amount of nuclear AKT is achieved through the action of the phosphatase PP2A (Borgatti et al. 2003).
Equation: Active AKT [cytosol] => Active AKT [nucleoplasm]
PMID: 12767043
Leads on, in another pathway, to: AKT phosphorylates FOXO transcription factors; AKT phosphorylates CREB1; AKT can phosphorylate NR4A1 (NUR77); AKT can phosphorylate RSK; Activated AKT phosphorylates RUNX2

9. mTORC2 phosphorylates SGK1
The TORC2 complex phosphorylates SGK1 at serine residue S422, located in the carboxy-terminal hydrophobic motif of SGK1. Phosphorylation at S422 contributes to SGK1 activation (Garcia-Martinez and Alessi 2008, Lu et al. 2010).
Equation: SGK1 + ATP => ADP + p-S422-SGK1
Location: cytosol
Catalyst: mTORC2:PIP3 [plasma membrane], protein serine/threonine kinase activity (active unit: mTOR) (EC 2.7.11.-)
Where:
  p-S422-SGK1: with O-phospho-L-serine at 422
PMID: 18925875, 20338997
Next: step 10

10. PDPK1 phosphorylates SGK1
PDPK1 (PDK1) activates SGK1 by phosphorylating threonine residue T256, located in the activation loop of SGK1. Phosphorylation of SGK1 at S422 facilitates subsequent phosphorylation at T256 (Kobayashi and Cohen 1999).
Equation: p-S422-SGK1 + ATP => p-T256,S422-SGK1 + ADP
Location: cytosol
Catalyst: PDK1:PIP3 [plasma membrane], protein serine/threonine kinase activity (EC 2.7.11.-)
Where:
  p-T256,S422-SGK1: with O-phospho-L-serine at 422, O-phospho-L-threonine at 256
PMID: 10191262
Leads on, in another pathway, to: SGK1 phosphorylates MDM2

11. PDPK1 binds PIP2
PDPK1 (PDK1) possesses low affinity for PIP2, so small amounts of PDPK1 are always present at the membrane, in the absence of PI3K activity (Currie et al. 1999).
Equation: PDPK1 [cytosol] + PIP2 [plasma membrane] => PDPK1:PIP2 [plasma membrane]
Where:
  PDPK1:PIP2 = complex of PIP2, PDPK1
PMID: 9895304
Leads on, in another pathway, to: PIP2-bound p-S473-AKT1 mutant binds PIP2-bound PDPK1

Members (sub-pathways included) (282): ADRM1, AGO1, AGO2, AGO3, AGO4, AKT1, AKT1S1, AKT2, AKT3, AREG, ATF2, ATN1, BAD, BDNF, BMI1, BTC, CASP9, CBX2, CBX4, CBX6, CBX8, CD19, CD28, CD80, CD86, CDKN1A, CDKN1B, CHD3, CHD4, CHUK, CNOT6L, CREB1, CSNK2A1, CSNK2A2, CSNK2B, EED, EGF, EGFR, EGR1, EPGN, ERBB2, ERBB3, ERBB4, EREG, ESR1, ESR2, EZH2, FGF1, FGF10, FGF16, FGF17, FGF18, FGF19, FGF2, FGF20, FGF22, FGF23, FGF3, FGF4, FGF5, FGF6, FGF7, FGF8, FGF9, FGFR1, FGFR2, FGFR3, FGFR4, FLT3, FLT3LG, FOXO1, FOXO3, FOXO4, FOXO6, FRK, FRS2, FYN, GAB1, GAB2, GATAD2A, GATAD2B, GRB2, GSK3A, GSK3B, HBEGF, HDAC1, HDAC2, HDAC3, HDAC5, HDAC7, HGF, ICOS, IER3, IL1RAP, IL33, IL33R, INS, INSR, IRAK1, IRAK4, IRS1, IRS2, JUN, KDM1A, KIT, KITLG, KL, KLB, LAMTOR1, LAMTOR2, LAMTOR3, LAMTOR4, LAMTOR5, LCK, MAF1, MAPK1, MAPK3, MAPKAP1, MBD3, MDM2, MECOM, MET, MIR106A, MIR106B, MIR17, MIR19A, MIR19B1, MIR19B2, MIR205, MIR20A, MIR20B, MIR21, MIR214, MIR22, MIR25, MIR26A1, MIR26A2, MIR93, MKRN1, MLST8, MOV10, MTA1, MTA2, MTA3, MTOR, MYD88, NEDD4, NR2E1, NR4A1, NRG1, NRG2, NRG3, NRG4, NTF3, NTF4, NTRK2, NTRK3, OTUD3, PDGFA, PDGFB, PDGFRA, PDGFRB, PDPK1, PHC1, PHC2, PHC3, PHLPP1, PHLPP2, PIK3AP1, PIK3CA, PIK3CB, PIK3CD, PIK3CG, PIK3R1, PIK3R2, PIK3R3, PIK3R5, PIK3R6, PIP4K2A, PIP4K2B, PIP4K2C, PIP5K1A, PIP5K1B, PIP5K1C, PML, PPARG, PPP2CA, PPP2CB, PPP2R1A, PPP2R1B, PPP2R5A, PPP2R5B, PPP2R5C, PPP2R5D, PPP2R5E, PREX2, PRR5, PSMA1, PSMA2, PSMA3, PSMA4, PSMA5, PSMA6, PSMA7, PSMB1, PSMB2, PSMB3, PSMB4, PSMB5, PSMB6, PSMB7, PSMC1, PSMC2, PSMC3, PSMC4, PSMC5, PSMC6, PSMD1, PSMD11, PSMD12, PSMD13, PSMD14, PSMD2, PSMD3, PSMD6, PSMD7, PSMD8, PTEN, PTENP1, PTPN11, RAC1, RAC2, RBBP4, RBBP7, RCOR1, REST, RHEB, RHOG, RICTOR, RING1, RNF146, RNF2, RPS27A, RPS6KB2, RPTOR, RRAGA, RRAGB, RRAGC, RRAGD, SALL4, SCMH1, SEM1, SGK1, SLC38A9, SNAI1, SNAI2, SRC, STRN, STUB1, SUZ12, TGFA, THEM4, TNKS, TNKS2, TNRC6A, TNRC6B, TNRC6C, TP53, TRAF6, TRAT1, TRIB3, TRIM27, TSC2, UBA52, UBB, UBC, USP13, USP7, VAPA, VAV1, WWP2, XIAP
Severe acute respiratory syndrome coronavirus 2 genes: M, N

Name of the pathway: PI3K/AKT Signaling
Reactome R-HSA-1257604; GO: positive regulation of phosphatidylinositol 3-kinase/protein kinase B signal transduction (GO:0051897)

Part of: Intracellular signaling by second messengers
Contains the pathways:
- Negative regulation of the PI3K/AKT network
- PTEN Regulation
- AKT phosphorylates targets in the nucleus
- AKT phosphorylates targets in the cytosol

Signaling by AKT is one of the key outcomes of receptor tyrosine kinase (RTK) activation. AKT is activated by the cellular second messenger PIP3, a phospholipid that is generated by PI3K. In ustimulated cells, PI3K class IA enzymes reside in the cytosol as inactive heterodimers composed of p85 regulatory subunit and p110 catalytic subunit. In this complex, p85 stabilizes p110 while inhibiting its catalytic activity. Upon binding of extracellular ligands to RTKs, receptors dimerize and undergo autophosphorylation. The regulatory subunit of PI3K, p85, is recruited to phosphorylated cytosolic RTK domains either directly or indirectly, through adaptor proteins, leading to a conformational change in the PI3K IA heterodimer that relieves inhibition of the p110 catalytic subunit. Activated PI3K IA phosphorylates PIP2, converting it to PIP3; this reaction is negatively regulated by PTEN phosphatase. PIP3 recruits AKT to the plasma membrane, allowing TORC2 to phosphorylate a conserved serine residue of AKT. Phosphorylation of this serine induces a conformation change in AKT, exposing a conserved threonine residue that is then phosphorylated by PDPK1 (PDK1). Phosphorylation of both the threonine and the serine residue is required to fully activate AKT. The active AKT then dissociates from PIP3 and phosphorylates a number of cytosolic and nuclear proteins that play important roles in cell survival and metabolism. For a recent review of AKT signaling, please refer to Manning and Cantley, 2007.
PMID: 17604717